AMP biosynthesis via de novo pathway in Neisseria meningitidis serogroup C / serotype 2a (strain ATCC 700532 / DSM 15464 / FAM18)

Class: Purine metabolism

Sub-pathway: AMP from IMP
Step 1 of 2: Adenylosuccinate synthetase, gene purA (NMC0765), UniProt A1KT71, EC 6.3.4.4
  IMP + L-aspartate + GTP = N(6)-(1,2-dicarboxyethyl)-AMP + GDP + phosphate + 2 H(+) [RHEA:15753]
  Cofactors: Mg(2+)
  Location: Cytoplasm
  Function: Plays an important role in the de novo pathway of purine nucleotide biosynthesis. Catalyzes the first committed step in the biosynthesis of AMP from IMP.
  Evidence for the pathway: by sequence model
